EC 5.4.2.5: phosphoglucomutase (glucose-cofactor)

Reaction catalysed:
- alpha-D-glucose 1-phosphate = alpha-D-glucose 6-phosphate
Other names: glucose-1-phosphate phosphotransferase; glucose phosphomutase
Comments:
- Activated by D-glucose, which probably acts as an acceptor for a phosphate residue from the substrate, thus being itself converted into the product. cf. EC 5.4.2.2.
- Formerly EC 2.7.5.5.
Class: Isomerases (EC 5.-.-.-) > Intramolecular transferases (EC 5.4.-.-) > Phosphotransferases (phosphomutases) (EC 5.4.2.-)
Rhea reactions: alpha-D-glucose 1-phosphate = alpha-D-glucose 6-phosphate (RHEA:23536)
